Caption: Role of Krüppel-like factor 15 in podocyte differentiation. We highlight the pathway by which Krüppel-like factor 15 (KLF15) mediates retinoic acid (RA) and glucocorticoids (GCs)-induced restoration of podocyte differentiation markers [actin cytoskeleton, increased expression of podocyte-specific cytoskeleton and slit diaphragm proteins (Nephrin, Podocin, and Synaptopodin)] under cell stress. GR, glucocorticoid receptor; cAMP, cyclic adenosine monophosphate; PKA, protein kinase A; CREB, cAMP response element-binding protein; GRE, GC response element; CRE, cAMP response element.
Paper: The critical role of Krüppel-like factors in kidney disease. Sandeep K. Mallipattu, et al. Am J Physiol Renal Physiol. 2017 Feb 1;312(2):F259-F265. PMC5336586, F2
Pathway figure: Role of Krüppel-like factor 15 in podocyte differentiation
